microRNA: hsa-miR-663a
Species: Homo sapiens
Database: DIANA-TarBase

Experimentally supported targets (29):
UBR4, POU2F2, NPAS2, SACK1D, SNRNP200, TAPBP, TRAM1, ARHGEF2, BAZ2A, ZNFX1, PHLDA2, H2AX, RLIM, MLLT1, TPBG, ZNF217, PRRC2A, SLC26A11, NAV1, MOV10, PSMC3, PRPF6, SIPA1L3, BRD3, XPO6,
KMT2A, MAP4, DLC1, FKBP8
